Kinetic measurements of one enzymatic reaction
Arabidopsis thaliana: peptide deformylase (EC 3.5.1.88), PDF1A (Q9FV53). Source: Distinctive features of the two classes of eukaryotic peptide deformylases (PMID 11733990).
  - forward direction; cofactor Zn2+; rate law Michaelis-Menten; recombinant; pH 7.5, 37 °C; Km(N-Formyl-Nle-NH2) 0.013 ± 0.003 M, kcat 0.9 ± 0.2 s^-1

Reaction: H2O + N-Formyl-Nle-NH2 <-> Formate + Nle-NH2 (SABIO-RK)